# HSF1
Type: protein
Organism: Homo sapiens
Identifier: Q00613
Protein name: Heat shock factor protein 1

Curated causal relations that act on it:
AKT1 (RAC-alpha serine/threonine-protein kinase) up-regulates the activity of HSF1 by phosphorylation at Ser230 (PKYSRQFsLEHVHGS), Thr527 (PPKAKDPtVS), Ser326 (SSVDTLLsPTALIDS), Thr142 (DSVTKLLtDVQLMKG).
  Evidence (PMID 35080342; Homo sapiens): AKT1 and AKT2 phosphorylate HSF1 at S326 but only AKT1 activates HSF1. Mass spectrometry showed that AKT1 also phosphorylated HSF1 at T142, S230 and T527 in addition to S326, whereas the other kinases did not.
  Evidence (PMID 35080342; in vitro): Mass spectrometry showed that AKT1 also phosphorylated HSF1 at T142, S230 and T527 in addition to S326, whereas the other kinases did not. Subsequent investigation revealed that phosphorylation at T142 is necessary for HSF1 trimerization and that S230, S326 and T527 are required for HSF1 gene transactivation and recruitment of TFIIB and CDK9.

AKT2 (RAC-beta serine/threonine-protein kinase) up-regulates the activity of HSF1 by phosphorylation at Ser326 (SSVDTLLsPTALIDS).
  Evidence (PMID 35080342; Homo sapiens): AKT2 also phosphorylated S326 of HSF1 but showed weak ability to activate HSF1. AKT2 promoted a significant increase in HSF1 activity , but the effect was modest while AKT3 had no significant effect on HSF1 activity ( Fig. 1A-C ) .

CAMK2A (Calcium/calmodulin-dependent protein kinase type II subunit alpha) up-regulates the activity of HSF1 by phosphorylation at Ser230 (PKYSRQFsLEHVHGS).
  Evidence (PMID 11447121; K-562 cell): Ser230 is located in the regulatory domain of HSF1, and promotes the magnitude of the inducible transcriptional activity. Ser230 lies within a consensus site for calcium/calmodulin-dependent protein kinase II (CaMKII), and CaMKII overexpression enhances both the level of in vivo Ser230 phosphorylation and transactivation of HSF1. The importance of Ser230 was further established by the S230A HSF1 mutant showing markedly reduced activity relative to wild-type HSF1 when expressed in hsf1(-/-) cells.

CSNK2A1 (Casein kinase II subunit alpha) up-regulates the activity of HSF1 by phosphorylation at Thr142 (DSVTKLLtDVQLMKG).
  Evidence (PMID 12659875; in vitro): Transcriptional activity and DNA binding of heat shock factor-1 involve phosphorylation on threonine 142 by CK2.

CSNK2A2 (Casein kinase II subunit alpha') up-regulates HSF1 by phosphorylation at Thr142 (DSVTKLLtDVQLMKG).
  Evidence (PMID 12659875; Homo sapiens): Transcriptional activity and dna binding of heat shock factor-1 involve phosphorylation on threonine 142 by ck2.As hsf1 is activated by heat shock simultaneously with the nuclear translocation of the protein kinase ck2, we have investigated the role of ck2 in hsf1 activatio

DYRK2 (Dual specificity tyrosine-phosphorylation-regulated kinase 2) up-regulates the activity of HSF1 by phosphorylation at Ser320 (ASPGRPSsVDTLLSP), Ser326 (SSVDTLLsPTALIDS).
  Evidence (PMID 33268814; Homo sapiens): To test whether in a similar way DYRK2 phosphorylates and activates HSF1 in human cancer cells, we overexpressed DYRK2 and, by use of phosphospecific antibodies, we observed that the levels of endogenous HSF1 phosphorylated at S326 and S320 (two main phosphorylation events linked to HSF1 activation) were increased (Fig.  xref ). Together, these results show that DYRK2 phosphorylates HSF1 in cells and in vitro at S320 and also at S326, which is critical for HSF1 activation.Next, to test whether endogenous DYRK2 plays a role in HSF1 activation by proteotoxic stress, we used the prototypical HSF1 inducer heat shock (HS), in the absence or in the presence of harmine, observing that the inhibitor clearly impaired the phosphorylation of HSF1 upon HS (Fig S1F).

HIPK3 (Homeodomain-interacting protein kinase 3) up-regulates the activity of HSF1 by phosphorylation.
  Evidence (PMID 18793336; Homo sapiens): We show that Yak1 directly phosphorylates Hsf1 in vitro, leading to the increase in DNA binding activity of Hsf1.

MAP2K1 (Dual specificity mitogen-activated protein kinase kinase 1) up-regulates the activity of HSF1 by phosphorylation at Ser326 (SSVDTLLsPTALIDS), Ser344 (ESEPAPAsVTALTDA), Ser363 (DTEGRPPsPPPTSTP), Ser241 (VHGSGPYsAPSPAYS).
  Evidence (PMID 35080342; Homo sapiens): This study indicates that mTORC1, MEK1, p38 and DYRK2 induce HSF1 activity to a similar level but phosphorylate HSF1 primarily at S326 as well as S363, a known inhibitory site [71,72], S221, also thought to be an inhibitory site [70], or at S241 and S344, which are two novel phosphorylation sites with unknown function. While AKT1, mTORC1, MEK1, p38 and DYRK2 can all activate HSF1, the current study indicates that activity of only AKT1 and mTORC1 maintains a strong association with HSF1 activity in tumours (Fig. 4).

PRKACA (cAMP-dependent protein kinase catalytic subunit alpha) up-regulates HSF1 by phosphorylation at Ser320 (ASPGRPSsVDTLLSP).
  Evidence (PMID 21085490; Homo sapiens): Protein kinase a binds and activates heat shock factor 1hsf1 binds avidly to the catalytic subunit of pka, (pkac_) and becomes phosphorylated on a novel serine phosphorylation site within its central regulatory domain (serine 320 or s320), both in vitro and in vivo. Intracellular pkac_ levels and phosphorylation of hsf1 at s320 were both required for hsf1 to be localized to the nucleus, bind to response elements in the promoter of an hsf1 target gene

PRKCQ (Protein kinase C theta type) up-regulates HSF1 by phosphorylation.
  Evidence (PMID 23352416; Homo sapiens): At the same time, ea causes pkc?-Mediated phosphorylation and activation of the transcription factor heat shock factor 1, an inducer of glucose dependence.

HSBP1 (Heat shock factor-binding protein 1) down-regulates the activity of HSF1 by binding.
  Evidence (PMID 9649501; Homo sapiens, HeLa cell): HSBP1 is nuclear-localized and interacts in vivo with the active trimeric state of HSF1 that appears during heat shock. During attenuation of HSF1 to the inert monomer, HSBP1 associates with Hsp70. HSBP1 negatively affects HSF1 DNA-binding activity, and overexpression of HSBP1 in mammalian cells represses the transactivation activity of HSF1. HSF1 interacts with HSBP1 in vivo and is a nuclear localized protein.

GSK3B (Glycogen synthase kinase-3 beta) down-regulates HSF1 by phosphorylation at Ser303 (RVKEEPPsPPQSPRV).
  Evidence (PMID 8940068; Homo sapiens): Sequential phosphorylation by mitogen-activated protein kinase and glycogen synthase kinase 3 represses transcriptional activation by heat shock factor-1.

GSK3B (Glycogen synthase kinase-3 beta) down-regulates the activity of HSF1 by phosphorylation at Ser303 (RVKEEPPsPPQSPRV).
  Evidence (PMID 8940068; in vitro): Ser-303 is phosphorylated by glycogen synthase kinase 3 (GSK3) through a mechanism dependent on primary phosphorylation of Ser-307 by MAPK. Secondary phosphorylation of Ser-303 by GSK3 may thus repress the activity of HSF-1, and its requirement for priming by MAPK phosphorylation of Ser-307 provides a potential link between the MAPK cascade and HSF-1.

MAPK3 (Mitogen-activated protein kinase 3) down-regulates HSF1 by phosphorylation at Ser307 (EPPSPPQsPRVEEAS).
  Evidence (PMID 8940068; Homo sapiens): Sequential phosphorylation of hsf1 by mitogen-activated protein kinase and glycogen synthase kinase 3 at ser-303 and ser-307 represses transcriptional activation by heat shock factor-1.

MAPK8 (Mitogen-activated protein kinase 8) down-regulates the activity of HSF1 by phosphorylation at Ser363 (DTEGRPPsPPPTSTP).
  Evidence (PMID 10747973; Homo sapiens, HeLa cell): JNK is activated by heat shock and phosphorylates HSF-1 on serine 363. JNK Phosphorylation of HSF-1 Leads to Reduction in Its Transcriptional Activity

MAPKAPK2 (MAP kinase-activated protein kinase 2) down-regulates the activity of HSF1 by phosphorylation at Ser121 (NIKRKVTsVSTLKSE).
  Evidence (PMID 16278218; Homo sapiens): A potential mechanism for MK2-induced HSF1 inactivation is suggested by the findings that phosphorylation of serine 121 enhances HSF1 binding to HSP90, a major repressor of HSF1. Phosphorylation of HSF1 by MAPK activated protein kinase 2 on serine 121, inhibits transcriptional activity and promotes HSP90 binding.

PLK1 (Serine/threonine-protein kinase PLK1) down-regulates HSF1 by phosphorylation at Ser216 (IPLMLNDsGSAHSMP).
  Evidence (PMID 18794143; Homo sapiens): Hsf1 was phosphorylated by plk1 at ser(216) of the dsgxxs motif during the timing of mitosis and a phospho-defective mutant form of hsf1 inhibited mitotic progression. Phosphorylated hsf1 during spindle pole localization underwent ubiquitin degradation through the scf(beta-trcp) pathway.